# Endosomes
Organism: Homo sapiens
Source: HPA subcellular, main location

Members (4):
1. ACAP2, ANKFY1, RAB5C, SNX2